# Mapk11 (mitogen-activated protein kinase 11)

Organism: Rattus norvegicus
Source: PhosphoSitePlus kinase-substrate dataset
Notation: residue and position, then seven residues on each side, with modifiable residues in lower case

Substrates (1):
- Pias2 (protein inhibitor of activated STAT, 2): S116 IAPHsPSsPVASVLL (in vivo and in vitro, human kinase); S113 STSIAPHsPSsPVAS (in vivo and in vitro, human kinase)
